SynGO synapse annotation of PTPRD
GO-CAM causal activity model. Organism: Homo sapiens.
Rationale: 7/6/2017 Pim Fig.3: The extracellular domain of IL1RAPL1 interacts with that of PTPδ. Fig.6: The IL1RAPL1/PTPδ complex recruits RhoGAP2 to synapses. - PTPδ is a presynaptic protein, IL1RAPL1 is a postsynaptic protein, the complex formation can be seen as a handshaking between synaptic compartment and is considered as a 'signal'. The term 'trans-synaptic signaling by trans-synaptic complex (GO:0099545)' was applied. - The role of PTPδ is not examined to the same extent as that of IL1RAPL1 int his paper. The application of the term 'trans-synaptic signaling by trans-synaptic complex (GO:0099545)' comes from the specificity of PTPδ as a presynaptic partner of IL1RAPL1 as shown in Fig.3.. Experimental description: Literal form M&M "Cell culture, transfection, staining and quantification of primary rat hippocampal neurons Low-density hippocampal neuronal cultures were prepared from E18-E19 rat hippocampi as previously described with minor modifications" 7/6/2017 Pim - Species of the over-expressed protein is traced back to **human** species via PMID:20139422. literal: "PTPδ-ecto-pDis and PTPσ-ecto-pDis have been previously described (19)"--> "...human PTP-δ-Ecto (NM_002839, aa 21-1174), ... "
Gene products: PTPRD

Annotated activities:
1. activity of PTPRD [PMID 21926414]
   part of: presynapse assembly (occurs in glutamatergic synapse (part of hippocampal formation)) [PMID 21926414]